OR4D2 (olfactory receptor, family 4, subfamily D, member 2)
Signalling relations curated in SPIKE. Organism: Homo sapiens.

- Member of: Olfactory receptors-F4 (family)